iAM_Pk459: Biotin metabolism
Organism: Plasmodium knowlesi strain H
1 reaction and 2 genes.
The model file names no subsystems; reactions are grouped by the subsystem or pathway that their identifiers have in BiGG, VMH, KEGG or MetaCyc, so a group may be only a fragment of its pathway.

- ATP + Biotin + H+ -> Biotinyl 5 AMP + Diphosphate in the cytosol. Biotin acetyl CoA carboxylase ligase (EC 6.3.4.10, 6.2.1.11, 6.3.4.15, 6.3.4.11, 6.3.4.9), encoded by PKNH_0611300 or PKNH_1211400. MetaNetX MNXR138107.

Genes: PKNH_0611300, PKNH_1211400